EC 1.15.1.1: superoxide dismutase (BRENDA) (part 4 of 36)
Reaction: 2 superoxide + 2 H+ = O2 + H2O2

Protein (continued):
- T1T1K2 (gene sod); Geobacillus sp. [Zhu 2013]

Reaction and mechanism:
- 2 superoxide + 2 H+ = O2 + H2O2 (A metalloprotein. Enzymes from most eukaryotes contain both copper and zinc, those from mitochondria and most prokaryotes contain manganese or iron. ligand binding site and structure); Homo sapiens, Citrus limon, Saccharomyces cerevisiae [Banci 1995, Lin 2002, Borders 1998]
- 2 superoxide + 2 H+ = O2 + H2O2 (Cu2+-binding); Bos taurus [Rigo 1977]
- 2 superoxide + 2 H+ = O2 + H2O2 (active site is not conserved, differing from others of Mn-SOD and Fe-SOD); Halobacterium salinarum [Beyer 1991]
- 2 superoxide + 2 H+ = O2 + H2O2 (active site, manganese-binding site and contact site between monomers); Thermus thermophilus, Escherichia coli, Geobacillus stearothermophilus [Beyer 1991]
- 2 superoxide + 2 H+ = O2 + H2O2 (amino acid composition, comparison); Pisum sativum, Acholeplasma laidlawii, Homo sapiens, Saccharomyces cerevisiae, Xenopus laevis, Spinacia oleracea, Brassica rapa subsp. oleifera, Solanum lycopersicum, Ginkgo biloba, Cereibacter sphaeroides, Arthrospira platensis, Pseudomonas putida, Pseudomonas carboxydohydrogena, Aspergillus nidulans, Aspergillus niger, Aspergillus flavus, Aspergillus terreus [Sevilla 1982, Reinards 1984, Jabusch 1980, Briggs 1978, Goscin 1972, Capo 1990, Hayakawa 1985, Salin 1980, Ravindranath 1975, Kwiatowski 1985, Duke 1985, Lumsden 1976, Yamakura 1976, An 1997, Holdom 1996, Palma 1998]
- 2 superoxide + 2 H+ = O2 + H2O2 (amino acid sequence alignment and comparison); Synechococcus elongatus PCC 7942 = FACHB-805, Mus musculus, Thermus thermophilus, Escherichia coli, Homo sapiens, Rattus norvegicus, Saccharomyces cerevisiae, Geobacillus stearothermophilus, Zea mays, Photobacterium leiognathi, Pseudomonas putida, Halobacterium salinarum, Candida albicans, Photobacterium damselae subsp. piscicida, Anas platyrhynchos domestica, Megalodesulfovibrio gigas, Sinorhizobium meliloti, Citrus limon [Beyer 1991, Salin 1988, Lamarre 2001, Barnes 1999, Liu 2002, Dos Santos 2000, Santos 1999, Lin 2002, Borders 1998]
- 2 superoxide + 2 H+ = O2 + H2O2 (electrostatic guidance of anionic substrate to the active site, detailed overview. Generation of a model for electrostatic-mediated diffusion, and efficient binding of superoxide for catalysis); Homo sapiens [Azadmanesh 2017]
- 2 superoxide + 2 H+ = O2 + H2O2 (mechanism); Paracoccus denitrificans, Escherichia coli, Geobacillus stearothermophilus, Photobacterium leiognathi, Halobacterium salinarum, Thermoplasma acidophilum, Mycolicibacterium phlei, Caulobacter vibrioides, Methanobacterium bryantii, Bacteroides thetaiotaomicron, Ginkgo biloba, Gordonia bronchialis, Saccharomyces cerevisiae, Bos taurus [Beyer 1991, Cass 1985, Rigo 1975, Fee 1973, McAdam 1977a]
- 2 superoxide + 2 H+ = O2 + H2O2 (presence of a general acid and a general base in catalysis. Catalytic model requires histidine residues, metal-bound water molecules and two hydrated metal ions to operate in concert); Bos taurus [Jiang 2007]
- 2 superoxide + 2 H+ = O2 + H2O2 (the amino acid residues His46, His48, His63, His71, His80, and His120, and Asp83 in the active site are conserved as in other Cu/ZnSODs); Aspergillus niger [Dolashki 2008]
- 2 superoxide + 2 H+ = O2 + H2O2 (three-dimensional structure); Bos taurus [Cass 1985]

Natural substrates and products:
- Cu,Zn-dependent enzyme protects photoheterotrophic cells from periplasmic superoxide generated by exposure to low O2 under illuminated conditions; Cereibacter sphaeroides [Kho 2004]
- EC-SOD protects the lung in both bleomycin- and asbestos-induced models of pulmonary fibrosis; Homo sapiens [Gao 2008]
- MnSOD may have a specific role in the steroidogenic function of the fasciulata/reticularis of the rat adrenal, but not on that of the glomerulosa; Rattus norvegicus [Raza 2005]
- SOD activity is one major defense line against oxidative stress for all of the aerobic organisms; Kluyveromyces marxianus, Kluyveromyces marxianus L3 [Raimondi 2008]
- SOD inhibits the autoxidation of pyrogallol; Bos taurus [Deitrich 2007]
- enzyme Sod2 is a major component of the antioxidant defense system, and adaptation to elevated growth temperatures is also dependent on enzyme activity; Cryptococcus neoformans [Giles 2005]
- enzyme is involved in pathogenesis of the parasite by protecting it from oxidative killing; Neospora caninum [Cho 2004]
- higher levels of oxidative stress may induce changes in photochemicla efficiency of photosystem II; Pinus mugo [Miszalski 2005]
- inverse relationship between SOD1 expression and ox-LDL in plaque plays a role in oxidative stress contributes to post-ischaemic injury in the heart, increasing SOD1 protects against this increased oxidative stress; Mus musculus [Verreth 2007]
- pharmacokinetics of single and multiple doses of recombinant human superoxide dismutase covalently linked to lecithin in healthy Japanese and Caucasian volunteers are nonlinear with dose, showing a relatively long half-life of PC-SOD of over 24 hours, overview; Homo sapiens [Suzuki 2008]
- pharmacokinetics, safety and tolerability of single rising doses up to 80 mg of recombinant human superoxide dismutase covalently linked to lecithin in healthy white volunteers, overview; Homo sapiens [Broeyer 2008]
- superoxide dismutase activity in Pseudomonas putida affects utilization of sugars and growth on root surfaces, role of SOD in root colonization and oxidative stress, overview; Pseudomonas putida [Kim 2000]
- the enzyme is involved in activation and modulation of phospho-extracellular signal-regulated kinases proteins and in the control of several biological processes including cell proliferation; Allium sativum [Sfaxi 2009]
- the enzyme is required for virulence of the organism, e.g. in silkworm Bombyx mori, with iron-SOD being more important, overview; Pseudomonas aeruginosa [Iiyama 2007]
- 2 O2.- + 2 H+ + -> O2 + H2O2; Thermus thermophilus, Thermus thermophilus HB27 / ATCC BAA-163 / DSM 7039, Saccharomyces cerevisiae, Homo sapiens [Liu 2011, Barnese 2010, Isarankura-Na-Ayudhya 2010, McAtee 2010]
- 2 O2.- + 2 H+ + -> O2 + H2O2 (the SOD-catalyzed reaction proceeds through a redox cycle of metal ions, active site geometry, overview); Aeropyrum pernix [Nakamura 2011]
- 2 O2.- + 2 H+ -> O2 + H2O2; Saccharolobus solfataricus, Saccharolobus solfataricus Gtheta, Pseudomonas putida, Aliivibrio salmonicida, Allium sativum, Danio rerio, Danio rerio AB, Laternula elliptica, Kluyveromyces marxianus, Kluyveromyces marxianus NBIMCC 1984, Trypanosoma cruzi, Acidilobus saccharovorans, Thermochaetoides thermophila, Clostridioides difficile, Bacillus sp. (in: Bacteria), Bacillus sp. (in: Bacteria) MHS47, Burkholderia pseudomallei, Burkholderia pseudomallei 1106a [Cannio 2000, Kim 2000, Pedersen 2009, Sfaxi 2009, Lin 2009a, Park 2009, Nedeva 2009, Mateo 2008, Slutskaya 2012, Haikarainen 2014, Li 2014, Areekit 2011, Cho 2012]
- 2 O2.- + 2 H+ -> O2 + H2O2 (superoxide dismutase is a key enzyme for the protection of aerobic organisms against toxic radicals produced during oxidative processes); Saccharolobus solfataricus [Ursby 1999]
- 2 O2.- + 2 H+ => O2 + H2O2; Homo sapiens [Ghosh 2009]
- 2 superoxide + 2 H+ -> O2 + H2O2; Deschampsia antarctica, Amaranthus hypochondriacus, Zea mays, Nicotiana tabacum, Glycine max, Arabidopsis thaliana, Pleurotus ostreatus, Populus trichocarpa, Nicotiana benthamiana, Rattus norvegicus, Pseudomonas putida, Rhodobacter capsulatus, Nostoc sp. PCC 7120 = FACHB-418, Nicotiana plumbaginifolia, Raphanus sativus var. raphanistroides, Gypsophila oblanceolata, Escherichia coli, Sardinella aurita, Mus musculus, Aeropyrum pernix, Pisum sativum, Coxiella burnetii, Oplegnathus fasciatus, Leishmania amazonensis, Leishmania peruviana, Leishmania amazonensis MHOM/BR/73/M1845, Leishmania peruviana MHOM/PE/84/LC26, Aspergillus glaucus, Aspergillus glaucus 363/NBIMCC 8861, Homo sapiens, Avicennia marina, Photobacterium leiognathi, Porphyridium purpureum, Mytilus edulis, Crassostrea gigas, Gadus morhua, Penaeus vannamei, Debaryomyces hansenii, Lingulodinium polyedra, Tetraselmis subcordiformis, Conticribra weissflogii, Bruguiera gymnorhiza, Apostichopus japonicus, Pinctada fucata, Sonneratia alba, Tetraselmis gracilis, Alvinella pompejana, Haliotis discus discus, Geobacillus sp. EPT3, Sparus aurata, Photobacterium sepia, Nodularia sp. (in: Bacteria), Minutocellus polymorphus, Cylindrotheca closterium, Ulva linza, Schwanniomyces vanrijiae var. vanrijiae, Lampanyctus crocodilus, Xiphias gladius, Prionace glauca, Cliona celata, Schwanniomyces vanrijiae var. vanrijiae 020, Piper betle, Pseudoalteromonas sp. ANT506, Rhodotorula mucilaginosa, Rhodotorula mucilaginosa AN5, Bos taurus, Miscanthus x giganteus, Stemona tuberosa, Curcuma aromatica, Caragana jubata, Thermus thermophilus, Cherax quadricarinatus [Rojas-Contreras 2015, Montero-Moran 2015, Wang 2016a, Smolik 2014, Ben Khaled 2014, Lukas 2014, Li 2017, Tuteja 2015, Brennan 2015, Umasuthan 2014, Longoni 2014, Abrashev 2016, Rasheed 2014, Zeinali 2017, Zeinali 2015, Yang 2015, Liu 2015, Wang 2016b, Kan 2017, Zhang 2015, Azadmanesh 2017, Ramasarma 2015, Shrestha 2016, Zeng 2015, Niyomploy 2014]
- 2 superoxide + 2 H+ -> O2 + H2O2; further papers [Kumar 2014, Kumar 2016, Li 2016c, Zhu 2014, Gu 2014]
- 2 superoxide + 2 H+ -> O2 + H2O2 (detoxification of superoxide); Archaeoglobus fulgidus [Abreu 2001]
- O2- + H+ -> O2 + H2O2; Synechococcus elongatus PCC 7942 = FACHB-805, Paracoccus denitrificans, Mus musculus, Escherichia coli, Saccharomyces cerevisiae, Geobacillus stearothermophilus, Photobacterium leiognathi, Halobacterium salinarum, Thermoplasma acidophilum, Mycolicibacterium phlei, Propionibacterium freudenreichii subsp. shermanii, Bacteroides fragilis, Caulobacter vibrioides, Methanobacterium bryantii, Bacteroides thetaiotaomicron, Ginkgo biloba, Gordonia bronchialis, Photobacterium leiognathi CuZn-SOD, Caulobacter vibrioides CuZn-SOD, Escherichia coli Mn-SOD, Escherichia coli Fe-SOD, Paracoccus denitrificans CuZn-SOD, Geobacillus stearothermophilus Mn-SOD, Thermoplasma acidophilum Fe-SOD, Bos taurus, Bos taurus CuZn-SOD, Caulobacter vibrioides CB15, Saccharomyces cerevisiae CuZn-SOD, Saccharomyces cerevisiae Mn-SOD [Beyer 1991, Cass 1985, Munkres 1990]
- O2- + H+ -> O2 + H2O2 (Mn-SOD, expression is strongly stimulated during stationary phase in cell culture, enzyme is atypical and plays an important role in cell protection against reactive oxygen in the cytosol in the stationary phase); Candida albicans [Lamarre 2001]
- O2- + H+ -> O2 + H2O2 (defense against oxidants); Dirofilaria immitis, Dirofilaria immitis CuZn-SOD, Saccharolobus solfataricus, Saccharolobus solfataricus Gtheta [Callahan 1991, Cannio 2000]

References:
[Beyer 1991] Beyer, W.; Imlay, J.; Fridovich, I. SODs: varieties and distributions. X-ray crystallography of Mn-SODs and Fe-SODs (1991), Prog. Nucleic Acid Res. Mol. Biol., 40, 221-253.
[Cass 1985] Cass, A.E.G. Superoxide dismutases (1985), Top. Mol. Struct. Biol., 6, 121-156.
[Callahan 1991] Callahan, H.L.; Crouch, R.K.; James, E.R. Dirofilaria immitis superoxide dismutase: purification and characterization (1991), Mol. Biochem. Parasitol., 49, 245-252.
[Munkres 1990] Munkres, K.D. Purification of exocellular superoxide dismutases (1990), Methods Enzymol., 186, 249-260.
[Sevilla 1982] Sevilla, F.; Lopez-Gorge, J.; del Rio, L.A. Characterization of a manganese superoxide dismutase from the higher plant Pisum sativum (1982), Plant Physiol., 70, 1321-1326.
[Reinards 1984] Reinards, R.; Altdorf, R.; Ohlenbusch, H.D. Purification and properties of a manganese-containing superoxide dismutase from Acholeplasma laidlawii (1984), Hoppe-Seyler's Z. Physiol. Chem., 365, 577-585.
[Rigo 1975] Rigo, A.; Viglino, P.; Rotilio, G. Kinetic study of o2-dismutation by bovine superoxide dismutase. Evidence for saturation of the catalytic sites by O-2 (1975), Biochem. Biophys. Res. Commun., 63, 1013-1018.
[Rigo 1977] Rigo, A.; Terenzi, M.; Viglino, P.; Calabrese, L.; Cocco, D.; Rotilio, G. The binding of copper ions to copper-free bovine superoxide dismutase. Properties of the protein recombined with increasing amounts of copper ions (1977), Biochem. J., 161, 31-35.
[Fee 1973] Fee, J.A.; DeCorleto, P.E. Observations on the oxidation-reduction properties of bovine erythrocyte superoxide dismutase (1973), Biochemistry, 12, 4893-4899.
[McAdam 1977a] McAdam, M.E.; Fox, R.A.; Lavelle, F.; Fielden, E.M. A pulse-radiolysis study of the manganese-containing superoxide dismutase from Bacillus stearothermophilus. A kinetic model for the enzyme action (1977), Biochem. J., 165, 71-79.
[Jabusch 1980] Jabusch, J.R.; Farb, D.I.; Kerschensteiner, D.A.; Deutsch, H.F. Some sulfhydryl properties and primary structure of human erythrocyte superoxide dismutase (1980), Biochemistry, 19, 2310-2316.
[Briggs 1978] Briggs, R.G.; Fee, J.A. Further characterization of human erythrocyte superoxide dismutase (1978), Biochim. Biophys. Acta, 537, 86-99.
[Goscin 1972] Goscin, S.A.; Fridovich, I. The purification and properties of superoxide dismutase from Saccharomyces cerevisiae (1972), Biochim. Biophys. Acta, 289, 276-283.
[Salin 1988] Salin, M.L.; Oesterhelt, D. Purification of a manganese-containing superoxide dismutase from Halobacterium halobium (1988), Arch. Biochem. Biophys., 260, 806-810.
[Capo 1990] Capo, C.R.; Polticelli, F.; Calabrese, L.; Schinina, M.E.; Carri, M.T.; Rotilio, G. The Cu,Zn superoxide dismutase isoenzymes of Xenopus laevis: purification, identification of a heterodimer and differential heat sensitivity (1990), Biochem. Biophys. Res. Commun., 173, 1186-1193.
[Hayakawa 1985] Hayakawa, T.; Kanematsu, S.; Asada, K. Purification and characterization of thylakoid-bound Mn-superoxide dismutase in spinach chloroplasts (1985), Planta, 166, 111-116.
[Salin 1980] Salin, M.L.; Bridges, S.M. Isolation and characterization of an iron-containing superoxide dismutase from a eucaryote, Brassica campestris (1980), Arch. Biochem. Biophys., 201, 369-374.
[Ravindranath 1975] Ravindranath, S.D.; Fridovich, I. Isolation and characterization of a manganese-containing superoxide dismutase from yeast (1975), J. Biol. Chem., 250, 6107-6112.
[Kwiatowski 1985] Kwiatowski, J.; Safianowska, A.; Kaniuga, Z. Isolation and characterization of an iron-containing superoxide dismutase from tomato leaves, Lycopersicon esculentum (1985), Eur. J. Biochem., 146, 459-466.
[Duke 1985] Duke, M.V.; Salin, M.L. Purification and characterization of an iron-containing superoxide dismutase from a eucaryote, Ginkgo biloba (1985), Arch. Biochem. Biophys., 243, 305-314.
[Lumsden 1976] Lumsden, J.; Cammack, R.; Hall, D.O. Purification and physicochemical properties of superoxide dismutase from two photosynthetic microorganisms (1976), Biochim. Biophys. Acta, 438, 380-392.
[Yamakura 1976] Yamakura, F. Purification, crystallization and properties of iron-containing superoxide dismutase from Pseudomonas ovalis (1976), Biochim. Biophys. Acta, 422, 280-294.
[Lamarre 2001] Lamarre, C.; LeMay, J.D.; Deslauriers, N.; Bourbonnais, Y. Candida albicans expresses an unusual cytoplasmic manganese-containing superoxide dismutase (SOD3 gene product) upon the entry and during the stationary phase (2001), J. Biol. Chem., 276, 43784-43791.
[Barnes 1999] Barnes, A.C.; Balebona, M.C.; Horne, M.T.; Ellis, A.E. Superoxide dismutase and catalase in Photobacterium damselae subsp. piscicida and their roles in resistance to reactive oxygen species (1999), Microbiology, 145, 483-494.
[An 1997] An, S.S.; Kim, Y.M. Purification and characterization of a manganese-containing superoxide dismutase from a carboxydobacterium, Pseudomonas carboxydohydrogena (1997), Mol. Cells, 7, 730-737.
[Liu 2002] Liu, W.; Zhu, R.H.; Li, G.P.; Wang, D.C. cDNA cloning, high-level expression, purification, and characterization of an avian Cu,Zn superoxide dismutase from Peking duck (2002), Protein Expr. Purif., 25, 379-388.
[Holdom 1996] Holdom, M.D.; Hay, R.J.; Hamilton, A.J. The Cu,Zn superoxide dismutases of Aspergillus flavus, Aspergillus niger, Aspergillus nidulans, and Aspergillus terreus: purification and biochemical comparison with the Aspergillus fumigatus Cu,Zn superoxide dismutase (1996), Infect. Immun., 64, 3326-3332.
[Palma 1998] Palma, J.M.; Lopez-Huertas, E.; Corpas, F.J.; Sandalio, L.M.; Gomez, M.; Del Rio, L.A. Peroxisomal manganese superoxide dismutase: purification and properties of the isoenzyme from pea leaves (1998), Physiol. Plant., 104, 720-726.
[Cannio 2000] Cannio, R.; D'Angelo, A.; Rossi, M.; Bartolucci, S. A superoxide dismutase from the archaeon Sulfolobus solfataricus is an extracellular enzyme and prevents the deactivation by superoxide of cell-bound proteins (2000), Eur. J. Biochem., 267, 235-243.
[Banci 1995] Banci, L.; Bertini, I.; Borsari, M.; Viezzoli, M.S.; Hallewell, R.A. Mutation of the metal-bridging proton-donor His63 residue in human copper, zinc superoxide dismutase. Biochemical and biophysical analysis of the His63-Cys mutant (1995), Eur. J. Biochem., 232, 220-225.
[Dos Santos 2000] Dos Santos, W.G.; Pacheco, I.; Liu, M.Y.; Teixeira, M.; Xavier, A.V.; LeGall, J. Purification and characterization of an iron superoxide dismutase and a catalase from the sulfate-reducing bacterium Desulfovibrio gigas (2000), J. Bacteriol., 182, 796-804.
[Santos 1999] Santos, R.; Bocquet, S.; Puppo, A.; Touati, D. Characterization of an atypical superoxide dismutase from Sinorhizobium meliloti (1999), J. Bacteriol., 181, 4509-4516.
[Lin 2002] Lin, M.W.; Lin, M.T.; Lin, C.T. Copper/zinc-superoxide dismutase from lemon cDNA and enzyme stability (2002), J. Agric. Food Chem., 50, 7264-7270.
[Borders 1998] Borders, C.L., Jr.; Bjerrum, M.J.; Schirmer, M.A.; Oliver, S.G. Characterization of recombinant Saccharomyces cerevisiae manganese-containing superoxide dismutase and its H30A and K170R mutants expressed in Escherichia coli (1998), Biochemistry, 37, 11323-11331.
[Kho 2004] Kho, D.H.; Yoo, S.B.; Kim, J.S.; Kim, E.J.; Lee, J.K. Characterization of Cu- and Zn-containing superoxide dismutase of Rhodobacter sphaeroides (2004), FEMS Microbiol. Lett., 234, 261-267.
[Cho 2004] Cho, M.H.; Na, B.K.; Song, K.J.; Cho, J.H.; Kang, S.W.; Lee, K.H.; Song, C.Y.; Kim, T.S. Cloning, expression, and characterization of iron-containing superoxide dismutase from Neospora caninum (2004), J. Parasitol., 90, 278-285.
[Giles 2005] Giles, S.S.; Batinic-Haberle, I.; Perfect, J.R.; Cox, G.M. Cryptococcus neoformans mitochondrial superoxide dismutase: an essential link between antioxidant function and high-temperature growth (2005), Eukaryot. Cell, 4, 46-54.
[Raza 2005] Raza, F.S.; Okamoto, M.; Takemori, H.; Vinson, G.P. Manganese superoxide dismutase activity in the rat adrenal (2005), J. Endocrinol., 184, 77-84.
[Jiang 2007] Jiang, W.; Han, Y.; Pan, Q.; Shen, T.; Liu, C. Roles of exogenous divalent metals in the nucleolytic activity of Cu,Zn superoxide dismutase (2007), J. Inorg. Biochem., 101, 667-677.
[Miszalski 2005] Miszalski, Z.; Libik, M.; Surowka, E.; Niewiadomska, E. Cu/Zn superoxide dismutase and catalase activities in Pinus mugo needles growing at elevated stands in the mountains, and their photochemical efficiency of PSII (2005), J. Plant Physiol., 162, 895-902.
[Kim 2000] Kim, Y.C.; Miller, C.D.; Anderson, A.J. Superoxide dismutase activity in Pseudomonas putida affects utilization of sugars and growth on root surfaces (2000), Appl. Environ. Microbiol., 66, 1460-1467.
[Iiyama 2007] Iiyama, K.; Chieda, Y.; Lee, J.M.; Kusakabe, T.; Yasunaga-Aoki, C.; Shimizu, S. Effect of superoxide dismutase gene inactivation on virulence of Pseudomonas aeruginosa PAO1 toward the silkworm, Bombyx mori (2007), Appl. Environ. Microbiol., 73, 1569-1575.
[Ursby 1999] Ursby, T.; Adinolfi, B.S.; Al-Karadaghi, S.; De Vendittis, E.; Bocchini, V. Iron superoxide dismutase from the archaeon Sulfolobus solfataricus: analysis of structure and thermostability (1999), J. Mol. Biol., 286, 189-205.
[Deitrich 2007] Deitrich, C.L.; Raab, A.; Pioselli, B.; Thomas-Oates, J.E.; Feldmann, J. Chemical preparation of an isotopically enriched superoxide dismutase and its characterization as a standard for species-specific isotope dilution analysis (2007), Anal. Chem., 79, 8381-8390.
[Raimondi 2008] Raimondi, S.; Uccelletti, D.; Matteuzzi, D.; Pagnoni, U.M.; Rossi, M.; Palleschi, C. Characterization of the superoxide dismutase SOD1 gene of Kluyveromyces marxianus L3 and improved production of SOD activity (2008), Appl. Microbiol. Biotechnol., 77, 1269-1277.
[Broeyer 2008] Broeyer, F.J.; van Aken, B.E.; Suzuki, J.; Kemme, M.J.; Schoemaker, H.C.; Cohen, A.F.; Mizushima, Y.; Burggraaf, J. The pharmacokinetics and effects of a long-acting preparation of superoxide dismutase (PC-SOD) in man (2008), Br. J. Clin. Pharmacol., 65, 22-29.
[Verreth 2007] Verreth, W.; De Keyzer, D.; Davey, P.C.; Geeraert, B.; Mertens, A.; Herregods, M.C.; Smith, G.; Desjardins, F.; Balligand, J.L.; Holvoet, P. Rosuvastatin restores superoxide dismutase expression and inhibits accumulation of oxidized LDL in the aortic arch of obese dyslipidemic mice (2007), Br. J. Pharmacol., 151, 347-355.
[Gao 2008] Gao, F.; Koenitzer, J.R.; Tobolewski, J.M.; Jiang, D.; Liang, J.; Noble, P.W.; Oury, T.D. Extracellular superoxide dismutase inhibits inflammation by preventing oxidative fragmentation of hyaluronan (2008), J. Biol. Chem., 283, 6058-6066.
[Suzuki 2008] Suzuki, J.; Broeyer, F.; Cohen, A.; Takebe, M.; Burggraaf, J.; Mizushima, Y. Pharmacokinetics of PC-SOD, a lecithinized recombinant superoxide dismutase, after single- and multiple-dose administration to healthy Japanese and Caucasian volunteers (2008), J. Clin. Pharmacol., 48, 184-192.
[Dolashki 2008] Dolashki, A.; Abrashev, R.; Stevanovic, S.; Stefanova, L.; Ali, S.A.; Velkova, L.; Hristova, R.; Angelova, M.; Voelter, W.; Devreese, B.; Van Beeumen, J.; Dolashka-Angelova, P. Biochemical properties of Cu/Zn-superoxide dismutase from fungal strain Aspergillus niger 26 (2008), Spectrochim. Acta A. Mol. Biomol. Spectrosc., 71, 975-983.
[Pedersen 2009] Pedersen, H.L.; Willassen, N.P.; Leiros, I. The first structure of a cold-adapted superoxide dismutase (SOD): biochemical and structural characterization of iron SOD from Aliivibrio salmonicida (2009), Acta Crystallogr. Sect. F, 65, 84-92.
[Sfaxi 2009] Sfaxi, I.H.; Ferraro, D.; Fasano, E.; Pani, G.; Limam, F.; Marzouki, M.N. Inhibitory effects of a manganese superoxide dismutase isolated from garlic (Allium sativum L.) on in vitro tumoral cell growth (2009), Biotechnol. Prog., 25, 257-264.
[Lin 2009a] Lin, C.T.; Tseng, W.C.; Hsiao, N.W.; Chang, H.H.; Ken, C.F. Characterization, molecular modelling and developmental expression of zebrafish manganese superoxide dismutase (2009), Fish Shellfish Immunol., 27, 318-324.
[Park 2009] Park, H.; Ahn, I.Y.; Lee, J.K.; Shin, S.C.; Lee, J.; Choy, E.J. Molecular cloning, characterization, and the response of manganese superoxide dismutase from the Antarctic bivalve Laternula elliptica to PCB exposure (2009), Fish Shellfish Immunol., 27, 522-528.
[Nedeva 2009] Nedeva, T.; Dolashka-Angelova, P.; Moshtanska, V.; Voelter, W.; Petrova, V.; Kujumdzieva, A. Purification and partial characterization of Cu/Zn superoxide dismutase from Kluyveromyces marxianus yeast (2009), J. Chromatogr. B, 877, 3529-3536.
[Ghosh 2009] Ghosh, K.; Tyagi, N.; Kumar, P.; Singh, U.P.; Goel, N. Stabilization of Mn(II) and Mn(III) in mononuclear complexes derived from tridentate ligands with N(2)O donors: Synthesis, crystal structure, superoxide dismutase activity and DNA interaction studies (2009), J. Inorg. Biochem., 104, 9-18.
[Mateo 2008] Mateo, H.; Marin, C.; Perez-Cordon, G.; Sanchez-Moreno, M. Purification and biochemical characterization of four iron superoxide dismutases in Trypanosoma cruzi (2008), Mem. Inst. Oswaldo Cruz, 103, 271-276.
[Liu 2011] Liu, J.; Yin, M.; Zhu, H.; Lu, J.; Cui, Z. Purification and characterization of a hyperthermostable Mn-superoxide dismutase from Thermus thermophilus HB27 (2011), Extremophiles, 15, 221-226.
[Nakamura 2011] Nakamura, T.; Torikai, K.; Uegaki, K.; Morita, J.; Machida, K.; Suzuki, A.; Kawata, Y. Crystal structure of the cambialistic superoxide dismutase from Aeropyrum pernix K1 - insights into the enzyme mechanism and stability (2011), FEBS J., 278, 598-609.
[Barnese 2010] Barnese, K.; Sheng, Y.; Stich, T.A.; Gralla, E.B.; Britt, R.D.; Cabelli, D.E.; Valentine, J.S. Investigation of the highly active manganese superoxide dismutase from Saccharomyces cerevisiae (2010), J. Am. Chem. Soc., 132, 12525-12527.
[Isarankura-Na-Ayudhya 2010] Isarankura-Na-Ayudhya, C.; Yainoy, S.; Tantimongcolwat, T.; Buelow, L.; Prachayasittikul, V. Engineering of a novel chimera of superoxide dismutase and Vitreoscilla hemoglobin for rapid detoxification of reactive oxygen species (2010), J. Biosci. Bioeng., 110, 633-637.
[McAtee 2010] McAtee, B.; Yager, J. Manganese superoxide dismutase: Effect of the ala16val polymorphism on protein, activity, and mRNA levels in human breast cancer cell lines and stably transfected mouse embryonic fibroblasts (2010), Mol. Cell. Biochem., 335, 107-118.
[Abreu 2001] Abreu, I.A.; Saraiva, L.M.; Soares, C.M.; Teixeira, M.; Cabelli, D.E. The mechanism of superoxide scavenging by Archaeoglobus fulgidus neelaredoxin (2001), J. Biol. Chem., 276, 38995-39001.
[Slutskaya 2012] Slutskaya, E.S.; Bezsudnova, E.Y.; Mardanov, A.V.; Safenkova, I.V.; Kleimenov, S.Y.; Chebotareva, N.A.; Gumerov, V.M.; Ravin, N.V.; Skryabin, K.G.; Popov, V.O. Iron-dependent superoxide dismutase from novel thermoacidophilic crenarchaeon Acidilobus saccharovorans: from gene to active enzyme (2012), Biochemistry (Moscow), 77, 1368-1376.
[Haikarainen 2014] Haikarainen, T.; Frioux, C.; Zhnag, L.Q.; Li, D.C.; Papageorgiou, A.C. Crystal structure and biochemical characterization of a manganese superoxide dismutase from Chaetomium thermophilum (2014), Biochim. Biophys. Acta, 1844, 422-429.
[Li 2014] Li, W.; Wang, H.; Chen, Z.; Ye, Q.; Tian, Y.; Xu, X.; Huang, Z.; Li, P.; Tan, X. Probing the metal specificity mechanism of superoxide dismutase from human pathogen Clostridium difficile (2014), Chem. Commun. (Camb. ), 50, 584-586.
[Areekit 2011] Areekit, S.; Kanjanavas, P.; Khawsak, P.; Pakpitchareon, A.; Potivejkul, K.; Chansiri, G.; Chansiri, K. Cloning, expression, and characterization of thermotolerant manganese superoxide dismutase from Bacillus sp. MHS47 (2011), Int. J. Mol. Sci., 12, 844-856.
[Cho 2012] Cho, M.H.; Shin, Y.W.; Chun, J.H.; Hong, K.J.; Na, B.K.; Rhie, G.E.; Seong, B.L.; Yoo, C.K. Expression and characterization of an iron-containing superoxide dismutase from Burkholderia pseudomallei (2012), J. Microbiol., 50, 1029-1033.
[Zhu 2013] Zhu, Y.; Wang, G.; Ni, H.; Xiao, A.; Cai, H. Cloning and characterization of a new manganese superoxide dismutase from deep-sea thermophile Geobacillus sp. EPT3 (2013), World J. Microbiol. Biotechnol., 30, 1347-1357.
[Rojas-Contreras 2015] Rojas-Contreras, J.A.; de la Rosa, A.P.; De Leon-Rodriguez, A. Expression and characterization of a recombinant psychrophilic Cu/Zn superoxide dismutase from Deschampsia antarctica E. Desv. [Poaceae] (2015), Appl. Biochem. Biotechnol., 175, 3287-3296 .
[Montero-Moran 2015] Montero-Moran, G.M.; Sampedro, J.G.; Saab-Rincon, G.; Cervantes-Gonzalez, M.A.; Huerta-Ocampo, J.A.; De Leon-Rodriguez, A.; Barba de la Rosa, A.P. Biochemical and molecular characterization of a novel Cu/Zn superoxide dismutase from Amaranthus hypochondriacus L. an intrinsically disordered protein (2015), Appl. Biochem. Biotechnol., 176, 2328-2345 .
[Wang 2016a] Wang, W.; Xia, M.X.; Chen, J.; Yuan, R.; Deng, F.N.; Shen, F.F. Gene expression characteristics and regulation mechanisms of superoxide dismutase and its physiological roles in plants under stress (2016), Biochemistry (Moscow), 81, 465-480 .
[Smolik 2014] Smolik, A.C.; Bengez-Pudja, L.; Cheng, I.; Mascotti, D.P. Characterization of E. coli manganese superoxide dismutase binding to RNA and DNA (2014), Biochim. Biophys. Acta, 1844, 2251-2256 .
[Ben Khaled 2014] Ben Khaled, H.; Ktari, N.; Siala, R.; Hmidet, N.; Bayoudh, A.; Nasri, M.; Ghorbel, S. A heat-stable Cu/Zn superoxide dismutase from the viscera of sardinelle (Sardinella aurita) purification and biochemical characterization (2014), Biologia (Poland), 69, 1770-1776 .
[Lukas 2014] Lukas, T.J.; Schiltz, G.E.; Arrat, H.; Scheidt, K.; Siddique, T. Discovery of 1,3,4-oxidiazole scaffold compounds as inhibitors of superoxide dismutase expression (2014), Bioorg. Med. Chem. Lett., 24, 1532-1537 .
[Li 2017] Li, M.; Guo, S.; Li, X.; Wang, Q.; Zhu, L.; Yin, C.; Wang, W. Engineering a highly thermostable and stress tolerant superoxide dismutase by N-terminal modification and metal incorporation (2017), Biotechnol. Bioprocess Eng., 22, 725-733 .
[Tuteja 2015] Tuteja, N.; Mishra, P.; Yadav, S.; Tajrishi, M.; Baral, S.; Sabat, S.C. Heterologous expression and biochemical characterization of a highly active and stable chloroplastic CuZn-superoxide dismutase from Pisum sativum (2015), BMC Biotechnol., 15, 3-3 .
[Brennan 2015] Brennan, R.E.; Kiss, K.; Baalman, R.; Samuel, J.E. Cloning, expression, and characterization of a Coxiella burnetii Cu/Zn superoxide dismutase (2015), BMC Microbiol., 15, 99 .
[Umasuthan 2014] Umasuthan, N.; Bathige, S.D.; Thulasitha, W.S.; Qiang, W.; Lim, B.S.; Lee, J. Characterization of rock bream (Oplegnathus fasciatus) cytosolic Cu/Zn superoxide dismutase in terms of molecular structure, genomic arrangement, stress-induced mRNA expression and antioxidant function (2014), Comp. Biochem. Physiol. B, 176, 18-33 .
[Longoni 2014] Longoni, S.S.; Marin, C.; Sanchez-Moreno, M. Excreted Leishmania peruviana and Leishmania amazonensis iron-superoxide dismutase purification specific antibody detection in Colombian patients with cutaneous leishmaniasis (2014), Free Radic. Biol. Med., 69, 26-34 .
[Abrashev 2016] Abrashev, R.; Feller, G.; Kostadinova, N.; Krumova, E.; Alexieva, Z.; Gerginova, M.; Spasova, B.; Miteva-Staleva, J.; Vassilev, S.; Angelova, M. Production, purification, and characterization of a novel cold-active superoxide dismutase from the Antarctic strain Aspergillus glaucus 363 (2016), Fungal Biol., 120, 679-689 .
[Rasheed 2014] Rasheed, Z.; Alzolibani, A.A.; Al-Shobaili, H.A.; Saif, G.B.; Al Robaee, A.A. Biochemical and immunological studies on erythrocytes superoxide dismutase modified by nitric oxide in patients with alopecia areata implications in alopecia patchy persistent and alopecia universalis (2014), Immunol. Lett., 160, 50-57 .
[Zeinali 2017] Zeinali, F.; Homaei, A.; Kamrani, E. Identification and kinetic characterization of a novel superoxide dismutase from Avicennia marina an antioxidant enzyme with unique features (2017), Int. J. Biol. Macromol., 105, 1556-1562 .
[Zeinali 2015] Zeinali, F.; Homaei, A.; Kamrani, E. Sources of marine superoxide dismutases characteristics and applications (2015), Int. J. Biol. Macromol., 79, 627-637 .
[Yang 2015] Yang, E.; Yi, S.; Bai, F.; Niu, D.; Zhong, J.; Wu, Q.; Chen, S.; Zhou, R.; Wang, F. Cloning, characterization and expression pattern analysis of a cytosolic copper/zinc superoxide dismutase (SaCSD1) in a highly salt tolerant mangrove (Sonneratia alba) (2015), Int. J. Mol. Sci., 17, E4 .
[Liu 2015] Liu, Y.C.; Lee, M.R.; Chen, C.J.; Lin, Y.C.; Ho, H.C. Purification of Cu/Zn superoxide dismutase from Piper betle leaf and its characterization in the oral cavity (2015), J. Agric. Food Chem., 63, 2225-2232 .
[Wang 2016b] Wang, Q.F.; Wang, Y.F.; Hou, Y.H.; Shi, Y.L.; Han, H.; Miao, M.; Wu, Y.Y.; Liu, Y.P.; Yue, X.N.; Li, Y.J. Cloning, expression and biochemical characterization of recombinant superoxide dismutase from Antarctic psychrophilic bacterium Pseudoalteromonas sp. ANT506 (2016), J. Basic Microbiol., 56, 753-761 .
[Kan 2017] Kan, G.; Wen, H.; Wang, X.; Zhou, T.; Shi, C. Cloning and characterization of iron-superoxide dismutase in Antarctic yeast strain Rhodotorula mucilaginosa AN5 (2017), J. Basic Microbiol., 57, 680-690 .
[Zhang 2015] Zhang, Y.; Zhao, K.T.; Fox, S.G.; Kim, J.; Kirsch, D.R.; Ferrante, R.J.; Morimoto, R.I.; Silverman, R.B. Tertiary amine pyrazolones and their salts as inhibitors of mutant superoxide dismutase 1-dependent protein aggregation for the treatment of amyotrophic lateral sclerosis (2015), J. Med. Chem., 58, 5942-5949 .
[Azadmanesh 2017] Azadmanesh, J.; Trickel, S.R.; Borgstahl, G.E.O. Substrate-analog binding and electrostatic surfaces of human manganese superoxide dismutase (2017), J. Struct. Biol., 199, 68-75 .
[Ramasarma 2015] Ramasarma, T.; Rao, A.V.; Devi, M.M.; Omkumar, R.V.; Bhagyashree, K.S.; Bhat, S.V. New insights of superoxide dismutase inhibition of pyrogallol autoxidation (2015), Mol. Cell. Biochem., 400, 277-285 .
[Shrestha 2016] Shrestha, P.; Yun, J.H.; Kim, W.T.; Kim, T.Y.; Lee, W. Cloning, purification, and characterization of recombinant human extracellular superoxide dismutase in SF9 insect cells (2016), Mol. Cells, 39, 242-249 .
[Zeng 2015] Zeng, X.; Cheng, N.; Zheng, X.; Diao, Y.; Fang, G.; Jin, S.; Zhou, F.; Hu, Z. Molecular cloning and characterization of two manganese superoxide dismutases from Miscanthus x giganteus (2015), Plant Cell Rep., 34, 2137-2149 .
[Niyomploy 2014] Niyomploy, P.; Boonsombat, R.; Karnchanatat, A.; Sangvanich, P. A superoxide dismutase purified from the roots from Stemona tuberosa (2014), Prep. Biochem. Biotechnol., 44, 663-679 .
[Kumar 2014] Kumar, A.; Kaachra, A.; Bhardwaj, S.; Kumar, S. Copper, zinc superoxide dismutase of Curcuma aromatica is a kinetically stable protein (2014), Process Biochem., 49, 1288-1296 .
[Kumar 2016] Kumar, A.; Sharma, M.; Bhardwaj, P.; Vats, S.; Singh, D.; Kumar, S. Copper, zinc superoxide dismutase from Caragana jubata a thermostable enzyme that functions under a broad pH and temperature window (2016), Process Biochem., 51, 1434-1444 .
[Li 2016c] Li, H.; Feng, Z.; Sun, Y.; Ning, S.; Zhou, W.; Liu, A.; Pan, F.; Zhao, X.; Zhu, H.; Lu, J. Engineering a thermostable iron superoxide dismutase based on manganese superoxide dismutase from Thermus thermophilus (2016), Process Biochem., 51, 39-47 .
[Zhu 2014] Zhu, Y.; Wang, G.; Ni, H.; Xiao, A.; Cai, H. Cloning and characterization of a new manganese superoxide dismutase from deep-sea thermophile Geobacillus sp. EPT3 (2014), World J. Microbiol. Biotechnol., 30, 1347-1357 .
[Gu 2014] Gu, W.; Chen, J.; Hou, L.; Huang, Y.; Xia, S.; Meng, Q.; Wang, W. The superoxide dismutase from red claw crayfish, Cherax quadricarinatus molecular cloning and characterization analysis (2014), Zool. Sci., 31, 725-734 .